mmu-miR-126a-5p
Mus musculus, miRTarBase

Content: experimentally tested microRNA to target interactions; genes are those of the organism named

Repressed targets with strong evidence (7):
- Adamts4 (ADAM metallopeptidase with thrombospondin type 1 motif 4): ELISA, Luciferase reporter assay, qRT-PCR, Western blotting (site GTTTTCTCATGTGCCAA); PMID 32469162
- Alcam (activated leukocyte cell adhesion molecule): Luciferase reporter assay, qRT-PCR (site AGG-UAAUAAU); PMID 24562769
- Dlk1 (delta like non-canonical Notch ligand 1): Luciferase reporter assay, Western blotting, qRT-PCR, Flow cytometry, ELISA (site GCAUGAUAAUGAAUAAUAAUA//UGAUAAUGAAUAAUAAUAAUA); PMID 35211114
- Runx1 (runt related transcription factor 1): Luciferase reporter assay, qRT-PCR, Western blot; PMID 21163928
- Setd5 (SET domain containing 5): Luciferase reporter assay, qRT-PCR; PMID 24562769
- Spi1 (Spi-1 proto-oncogene): Luciferase reporter assay, qRT-PCR, Western blot; PMID 21163928
- Tal1 (T cell acute lymphocytic leukemia 1): Luciferase reporter assay, qRT-PCR, Western blot; PMID 21163928

Weak evidence from HITS-CLIP, PMID 21258322 (4):
- Lrrc32 (leucine rich repeat containing 32)
- Rab3c (RAB3C, member RAS oncogene family)
- Il10rb (interleukin 10 receptor, beta)
- H2-D1 (histocompatibility 2, D region locus 1)

Weak evidence from HITS-CLIP, PMID 23142080 (8):
Chd8, Fam161b, Klhl31, Pcdhb5, Scyl3, Sele, Ssx2ip, Wdr41

Weak evidence from HITS-CLIP, PMID 23597149 (2):
- Pcdhb19 (protocadherin beta 19)
- Zfp882 (zinc finger protein 882)

Weak evidence from HITS-CLIP, PMID 25083871 (38):
A830018L16Rik, Acsm2, Arhgef33, Ca5b, Cadm1, Cfap141, Cimip2b, Gcm2, Gfpt1, Gm5347, Gon7, Kcnk6, Kras, Mboat1, Mtfmt, Mthfs, Ogdh, Onecut2, Phf13, Phkg1, Pola2, Prr18, Rabggta, Rassf9, Rbm8a,
Rccd1, Rinl, Rxfp3, Scml2, Sdk1, Shh, Spata4, Stpg2, Ttc39b, Wbp4, Zc3h12a, Zfp605, Zscan4c
